Possible Homo sapiens genes, matched automatically to the figure's text: IGF1, IGF1R, PDK1, EN2

Caption: En2 modulates IGF1’s pleiotropic effects in GNPs, potentially through altered S6 kinase activation. While En2 expression appeared to have no effect on IGF1 activation of the PI3K pathway at the level of Akt phosphorylation, the absence of En2 caused increased phosphorylation of S6 kinase. Thus, we propose a model in which En2 expression in postnatal GNPs promotes differentiation and inhibits proliferation via disruption of S6 kinase activation, a well-characterized promitogenic signal. Potential targets for En2 may include PDK1 and mTORC1, which directly phosphorylate S6K, though these interactions remain to be explored. Alternatively, En2 may alter feedback inhibition between the S6K and the PI3K pathway. Dashed lines signify indirect pathways. Arrows and (+) indicate activation. Flat head and (-) indicate inhibition. GNP = Granule neuron precursor. IGF1R = Insulin-like growth factor-1 receptor. P = Phosphorylation.
Paper: Engrailed2 modulates cerebellar granule neuron precursor proliferation, differentiation and insulin-like growth factor 1 signaling during postnatal development. Ian T Rossman, et al. Mol Autism. 2014;5:9-9. PMC3932947, F7
Pathway figure: En2 modulates IGF1’s pleiotropic effects in GNPs, potentially through altered S6 kinase activation
